# 1-Nitro-7-glutathionyl-8-hydroxy-7,8-dihydronaphthalene
KEGG compound C14804

Properties
  Formula: C20H24N4O9S
  Exact mass: 496.1264
  Mol weight: 496.49

Reactions
  1-Nitronaphthalene-7,8-oxide + Glutathione <=> 1-Nitro-7-glutathionyl-8-hydroxy-7,8-dihydronaphthalene (R07024, EC 2.5.1.18)

Pathways
  Metabolism of xenobiotics by cytochrome P450 (map00980)

Cross-references
  PubChem: 17395802
  ChEBI: 34102
  NIKKAJI: J2.789.436D
